Pathway: L-tryptophan biosynthesis
Organism: Listeria monocytogenes serotype 4b (strain F2365)

Class: Amino-acid biosynthesis

Sub-pathway: L-tryptophan from chorismate
Step 2 of 5: Anthranilate phosphoribosyltransferase, gene trpD (LMOf2365_1653), UniProt Q71Z37, EC 2.4.2.18
  N-(5-phospho-beta-D-ribosyl)anthranilate + diphosphate = 5-phospho-alpha-D-ribose 1-diphosphate + anthranilate [RHEA:11768]
  Cofactors: Mg(2+)
  Function: Catalyzes the transfer of the phosphoribosyl group of 5-phosphorylribose-1-pyrophosphate (PRPP) to anthranilate to yield N-(5'-phosphoribosyl)-anthranilate (PRA).
  Evidence for the pathway: by sequence model
Step 3 of 5: N-(5'-phosphoribosyl)anthranilate isomerase, gene trpF (LMOf2365_1651), UniProt Q71Z39, EC 5.3.1.24
  N-(5-phospho-beta-D-ribosyl)anthranilate = 1-(2-carboxyphenylamino)-1-deoxy-D-ribulose 5-phosphate [RHEA:21540]
  Evidence for the pathway: by sequence model
Step 4 of 5: Indole-3-glycerol phosphate synthase, gene trpC (LMOf2365_1652), UniProt Q71Z38, EC 4.1.1.48
  1-(2-carboxyphenylamino)-1-deoxy-D-ribulose 5-phosphate + H(+) = (1S,2R)-1-C-(indol-3-yl)glycerol 3-phosphate + CO2 + H2O [RHEA:23476]
  Evidence for the pathway: by sequence model
Step 5 of 5: Tryptophan synthase alpha chain, gene trpA (LMOf2365_1649), UniProt Q71Z41, EC 4.2.1.20
  (1S,2R)-1-C-(indol-3-yl)glycerol 3-phosphate + L-serine = D-glyceraldehyde 3-phosphate + L-tryptophan + H2O [RHEA:10532]
  Evidence for the pathway: by sequence model
Step 5 of 5: Tryptophan synthase beta chain, gene trpB (LMOf2365_1650), UniProt Q71Z40, EC 4.2.1.20
  (1S,2R)-1-C-(indol-3-yl)glycerol 3-phosphate + L-serine = D-glyceraldehyde 3-phosphate + L-tryptophan + H2O [RHEA:10532]
  Cofactors: pyridoxal 5'-phosphate
  Evidence for the pathway: by sequence model
